MNXR116232: reaction in the MetaNetX namespace

Reaction: L-proline + formaldehyde + H2O2 = N-methyl-L-proline + O2 + H2O
Mass and charge balanced.
Compounds:
- L-proline (MNXM114; chebi:60039), C5H9NO2, charge 0, SMILES O=C([O-])[C@@H]1CCC[NH2+]1
- formaldehyde (MNXM1364673; chebi:16842), CH2O, charge 0, SMILES [H]C([H])=O
- H2O2 (MNXM732620; chebi:16240), H2O2, charge 0, SMILES [H]OO[H]
- N-methyl-L-proline (MNXM12285; chebi:133743), C6H11NO2, charge 0, SMILES C[NH+]1CCC[C@H]1C(=O)[O-]
- O2 (MNXM735438; chebi:15379), O2, charge 0, SMILES O=O
- H2O (WATER; mnx:WATER), H2O, charge 0, SMILES [H]O[H]
EC numbers: 1.5.3; 1.5.3.-

The same reaction in each source database:
- MetaCyc R502-RXN: N-methyl-L-proline + dioxygen + H2O => L-proline + formaldehyde + hydrogen peroxide
- ModelSEED rxn44039: H2O + O2 + monomethyl proline = H2O2 + Formaldehyde + L-Proline
